Organism: Homo sapiens

Regulation collected from pathway and interaction resources:
AR (Androgen receptor) regulates transcription of [this gene product] [HTRIdb; PMID 20610535]

Intercellular roles and location: ecm, extracellular, intracellular, ligand, secreted

Target: COL22A1
Identifier: Q8NFW1
Protein name: Collagen alpha-1(XXII) chain